RNF175
Organism: Homo sapiens
Identifier: Q8N4F7
Protein name: RING finger protein 175

Regulation collected from pathway and interaction resources:
BIRC6+RPS27A complex activates RNF175 [SIGNOR; PMID 34199813]
BIRC6+UBA52 complex activates RNF175 [SIGNOR; PMID 34199813]
BIRC6+UBB complex activates RNF175 [SIGNOR; PMID 34199813]
BIRC6+UBC complex activates RNF175 [SIGNOR; PMID 34199813]
RPS27A+UBE2A complex activates RNF175 [SIGNOR; PMID 34199813]
RPS27A+UBE2B complex activates RNF175 [SIGNOR; PMID 34199813]
RPS27A+UBE2C complex activates RNF175 [SIGNOR; PMID 34199813]
RPS27A+UBE2D1 complex activates RNF175 [SIGNOR; PMID 34199813]
RPS27A+UBE2D2 complex activates RNF175 [SIGNOR; PMID 34199813]
RPS27A+UBE2D3 complex activates RNF175 [SIGNOR; PMID 34199813]
RPS27A+UBE2D4 complex activates RNF175 [SIGNOR; PMID 34199813]
RPS27A+UBE2E1 complex activates RNF175 [SIGNOR; PMID 34199813]
RPS27A+UBE2E2 complex activates RNF175 [SIGNOR; PMID 34199813]
RPS27A+UBE2E3 complex activates RNF175 [SIGNOR; PMID 34199813]
RPS27A+UBE2G1 complex activates RNF175 [SIGNOR; PMID 34199813]
RPS27A+UBE2G2 complex activates RNF175 [SIGNOR; PMID 34199813]
RPS27A+UBE2H complex activates RNF175 [SIGNOR; PMID 34199813]
RPS27A+UBE2I complex activates RNF175 [SIGNOR; PMID 34199813]
RPS27A+UBE2J1 complex activates RNF175 [SIGNOR; PMID 34199813]
RPS27A+UBE2J2 complex activates RNF175 [SIGNOR; PMID 34199813]
RPS27A+UBE2K complex activates RNF175 [SIGNOR; PMID 34199813]
RPS27A+UBE2L3 complex activates RNF175 [SIGNOR; PMID 34199813]
RPS27A+UBE2L5 complex activates RNF175 [SIGNOR; PMID 34199813]
RPS27A+UBE2L6 complex activates RNF175 [SIGNOR; PMID 34199813]
RPS27A+UBE2M complex activates RNF175 [SIGNOR; PMID 34199813]
RPS27A+UBE2N complex activates RNF175 [SIGNOR; PMID 34199813]
RPS27A+UBE2NL complex activates RNF175 [SIGNOR; PMID 34199813]
RPS27A+UBE2Q1 complex activates RNF175 [SIGNOR; PMID 34199813]
RPS27A+UBE2Q2 complex activates RNF175 [SIGNOR; PMID 34199813]
RPS27A+UBE2R2 complex activates RNF175 [SIGNOR; PMID 34199813]
RPS27A+UBE2S complex activates RNF175 [SIGNOR; PMID 34199813]
RPS27A+UBE2T complex activates RNF175 [SIGNOR; PMID 34199813]
RPS27A+UBE2U complex activates RNF175 [SIGNOR; PMID 34199813]
RPS27A+UBE2V1 complex activates RNF175 [SIGNOR; PMID 34199813]
RPS27A+UBE2V2 complex activates RNF175 [SIGNOR; PMID 34199813]
RPS27A+UBE2W complex activates RNF175 [SIGNOR; PMID 34199813]
RPS27A+UBE2Z complex activates RNF175 [SIGNOR; PMID 34199813]
UBA52+UBE2A complex activates RNF175 [SIGNOR; PMID 34199813]
UBA52+UBE2B complex activates RNF175 [SIGNOR; PMID 34199813]
UBA52+UBE2C complex activates RNF175 [SIGNOR; PMID 34199813]
UBA52+UBE2D1 complex activates RNF175 [SIGNOR; PMID 34199813]
UBA52+UBE2D2 complex activates RNF175 [SIGNOR; PMID 34199813]
UBA52+UBE2D3 complex activates RNF175 [SIGNOR; PMID 34199813]
UBA52+UBE2D4 complex activates RNF175 [SIGNOR; PMID 34199813]
UBA52+UBE2E1 complex activates RNF175 [SIGNOR; PMID 34199813]
UBA52+UBE2E2 complex activates RNF175 [SIGNOR; PMID 34199813]
UBA52+UBE2E3 complex activates RNF175 [SIGNOR; PMID 34199813]
UBA52+UBE2G1 complex activates RNF175 [SIGNOR; PMID 34199813]
UBA52+UBE2G2 complex activates RNF175 [SIGNOR; PMID 34199813]
UBA52+UBE2H complex activates RNF175 [SIGNOR; PMID 34199813]
UBA52+UBE2I complex activates RNF175 [SIGNOR; PMID 34199813]
UBA52+UBE2J1 complex activates RNF175 [SIGNOR; PMID 34199813]
UBA52+UBE2J2 complex activates RNF175 [SIGNOR; PMID 34199813]
UBA52+UBE2K complex activates RNF175 [SIGNOR; PMID 34199813]
UBA52+UBE2L3 complex activates RNF175 [SIGNOR; PMID 34199813]
UBA52+UBE2L5 complex activates RNF175 [SIGNOR; PMID 34199813]
UBA52+UBE2L6 complex activates RNF175 [SIGNOR; PMID 34199813]
UBA52+UBE2M complex activates RNF175 [SIGNOR; PMID 34199813]
UBA52+UBE2N complex activates RNF175 [SIGNOR; PMID 34199813]
UBA52+UBE2NL complex activates RNF175 [SIGNOR; PMID 34199813]
UBA52+UBE2Q1 complex activates RNF175 [SIGNOR; PMID 34199813]
UBA52+UBE2Q2 complex activates RNF175 [SIGNOR; PMID 34199813]
UBA52+UBE2R2 complex activates RNF175 [SIGNOR; PMID 34199813]
UBA52+UBE2S complex activates RNF175 [SIGNOR; PMID 34199813]
UBA52+UBE2T complex activates RNF175 [SIGNOR; PMID 34199813]
UBA52+UBE2U complex activates RNF175 [SIGNOR; PMID 34199813]
UBA52+UBE2V1 complex activates RNF175 [SIGNOR; PMID 34199813]
UBA52+UBE2V2 complex activates RNF175 [SIGNOR; PMID 34199813]
UBA52+UBE2W complex activates RNF175 [SIGNOR; PMID 34199813]
UBA52+UBE2Z complex activates RNF175 [SIGNOR; PMID 34199813]
UBB+UBE2A complex activates RNF175 [SIGNOR; PMID 34199813]
UBB+UBE2B complex activates RNF175 [SIGNOR; PMID 34199813]
UBB+UBE2C complex activates RNF175 [SIGNOR; PMID 34199813]
UBB+UBE2D1 complex activates RNF175 [SIGNOR; PMID 34199813]
UBB+UBE2D2 complex activates RNF175 [SIGNOR; PMID 34199813]
UBB+UBE2D3 complex activates RNF175 [SIGNOR; PMID 34199813]
UBB+UBE2D4 complex activates RNF175 [SIGNOR; PMID 34199813]
UBB+UBE2E1 complex activates RNF175 [SIGNOR; PMID 34199813]
UBB+UBE2E2 complex activates RNF175 [SIGNOR; PMID 34199813]
UBB+UBE2E3 complex activates RNF175 [SIGNOR; PMID 34199813]
UBB+UBE2G1 complex activates RNF175 [SIGNOR; PMID 34199813]
UBB+UBE2G2 complex activates RNF175 [SIGNOR; PMID 34199813]
UBB+UBE2H complex activates RNF175 [SIGNOR; PMID 34199813]
UBB+UBE2I complex activates RNF175 [SIGNOR; PMID 34199813]
UBB+UBE2J1 complex activates RNF175 [SIGNOR; PMID 34199813]
UBB+UBE2J2 complex activates RNF175 [SIGNOR; PMID 34199813]
UBB+UBE2K complex activates RNF175 [SIGNOR; PMID 34199813]
UBB+UBE2L3 complex activates RNF175 [SIGNOR; PMID 34199813]
UBB+UBE2L5 complex activates RNF175 [SIGNOR; PMID 34199813]
UBB+UBE2L6 complex activates RNF175 [SIGNOR; PMID 34199813]
UBB+UBE2M complex activates RNF175 [SIGNOR; PMID 34199813]
UBB+UBE2N complex activates RNF175 [SIGNOR; PMID 34199813]
UBB+UBE2NL complex activates RNF175 [SIGNOR; PMID 34199813]
UBB+UBE2Q1 complex activates RNF175 [SIGNOR; PMID 34199813]
UBB+UBE2Q2 complex activates RNF175 [SIGNOR; PMID 34199813]
UBB+UBE2R2 complex activates RNF175 [SIGNOR; PMID 34199813]
UBB+UBE2S complex activates RNF175 [SIGNOR; PMID 34199813]
UBB+UBE2T complex activates RNF175 [SIGNOR; PMID 34199813]
UBB+UBE2U complex activates RNF175 [SIGNOR; PMID 34199813]
UBB+UBE2V1 complex activates RNF175 [SIGNOR; PMID 34199813]
UBB+UBE2V2 complex activates RNF175 [SIGNOR; PMID 34199813]
UBB+UBE2W complex activates RNF175 [SIGNOR; PMID 34199813]
UBB+UBE2Z complex activates RNF175 [SIGNOR; PMID 34199813]
UBC+UBE2A complex activates RNF175 [SIGNOR; PMID 34199813]
UBC+UBE2B complex activates RNF175 [SIGNOR; PMID 34199813]
UBC+UBE2C complex activates RNF175 [SIGNOR; PMID 34199813]
UBC+UBE2D1 complex activates RNF175 [SIGNOR; PMID 34199813]
UBC+UBE2D2 complex activates RNF175 [SIGNOR; PMID 34199813]
UBC+UBE2D3 complex activates RNF175 [SIGNOR; PMID 34199813]
UBC+UBE2D4 complex activates RNF175 [SIGNOR; PMID 34199813]
UBC+UBE2E1 complex activates RNF175 [SIGNOR; PMID 34199813]
UBC+UBE2E2 complex activates RNF175 [SIGNOR; PMID 34199813]
UBC+UBE2E3 complex activates RNF175 [SIGNOR; PMID 34199813]
UBC+UBE2G1 complex activates RNF175 [SIGNOR; PMID 34199813]
UBC+UBE2G2 complex activates RNF175 [SIGNOR; PMID 34199813]
UBC+UBE2H complex activates RNF175 [SIGNOR; PMID 34199813]
UBC+UBE2I complex activates RNF175 [SIGNOR; PMID 34199813]
UBC+UBE2J1 complex activates RNF175 [SIGNOR; PMID 34199813]
UBC+UBE2J2 complex activates RNF175 [SIGNOR; PMID 34199813]
UBC+UBE2K complex activates RNF175 [SIGNOR; PMID 34199813]
UBC+UBE2L3 complex activates RNF175 [SIGNOR; PMID 34199813]
UBC+UBE2L5 complex activates RNF175 [SIGNOR; PMID 34199813]
UBC+UBE2L6 complex activates RNF175 [SIGNOR; PMID 34199813]
UBC+UBE2M complex activates RNF175 [SIGNOR; PMID 34199813]
UBC+UBE2N complex activates RNF175 [SIGNOR; PMID 34199813]
UBC+UBE2NL complex activates RNF175 [SIGNOR; PMID 34199813]
UBC+UBE2Q1 complex activates RNF175 [SIGNOR; PMID 34199813]
UBC+UBE2Q2 complex activates RNF175 [SIGNOR; PMID 34199813]
UBC+UBE2R2 complex activates RNF175 [SIGNOR; PMID 34199813]
UBC+UBE2S complex activates RNF175 [SIGNOR; PMID 34199813]
UBC+UBE2T complex activates RNF175 [SIGNOR; PMID 34199813]
UBC+UBE2U complex activates RNF175 [SIGNOR; PMID 34199813]
UBC+UBE2V1 complex activates RNF175 [SIGNOR; PMID 34199813]
UBC+UBE2V2 complex activates RNF175 [SIGNOR; PMID 34199813]
UBC+UBE2W complex activates RNF175 [SIGNOR; PMID 34199813]
UBC+UBE2Z complex activates RNF175 [SIGNOR; PMID 34199813]
AR (Androgen receptor) regulates transcription of RNF175 [HTRIdb; PMID 20610535]
FOXP3 (Forkhead box protein P3) regulates transcription of RNF175 [HTRIdb; PMID 20554955]

Intercellular roles and location: intracellular, transmembrane